# VLDLR
Organism: Homo sapiens
Identifier: P98155
Protein name: Very low-density lipoprotein receptor

Regulation collected from pathway and interaction resources:
RELN (Reelin) activates VLDLR [AlzPathway, BioGRID, CellChatDB, CellPhoneDB, CellTalkDB, Cui2007, EMBRACE, Fantom5, HINT, HPMR, HPRD, ICELLNET, KEGG, KEGG-MEDICUS, Ramilowski2015, Reactome, SIGNOR, STRING, Wang, connectomeDB2020, iTALK; PMID 16504486, 10571240, 10571241, 14724251, 14578885, 12899622, 21844191, 28123028, 11, 11278667]
LRPAP1 (Alpha-2-macroglobulin receptor-associated protein) inhibits VLDLR [CellTalkDB, Cellinker, EMBRACE, Fantom5, HINT, HPRD, ICELLNET, IntAct, Ramilowski2015, Wang, connectomeDB2020, iTALK; PMID 7592875, 10571241, 12899622, 20223215, 33961781, 8083232, 106]
APOE (Apolipoprotein E) activates VLDLR [AlzPathway, CellTalkDB, DIP, EMBRACE, Fantom5, HPMR, HPRD, Ramilowski2015, SIGNOR, STRING, Wang, connectomeDB2020, iTALK; PMID 16504486, 12167620, 12870663, 19116273, 12, 11278667]
PCSK9 (Proprotein convertase subtilisin/kexin type 9) acts on VLDLR [CellTalkDB, Cellinker, EMBRACE, Fantom5, Ramilowski2015, Reactome, connectomeDB2020, iTALK, talklr; PMID 17452316, 29209441]
APOB (Apolipoprotein B-100) acts on VLDLR [CellTalkDB, Reactome; PMID 32196115]
APOC1 (Apolipoprotein C-I) acts on VLDLR [CellTalkDB, Reactome; PMID 11353333]
APOC4 (Apolipoprotein C-IV) acts on VLDLR [CellTalkDB, Reactome; PMID 10996355]
APP (Amyloid-beta precursor protein) acts on VLDLR [CellTalkDB; PMID 22429478]
LPL (Lipoprotein lipase) acts on VLDLR [CellTalkDB, Cellinker, EMBRACE, Fantom5, HPRD, Ramilowski2015, connectomeDB2020, iTALK; PMID 7592875]
MYLIP (E3 ubiquitin-protein ligase MYLIP) inhibits VLDLR [SIGNOR; PMID 20427281]
PLAU (Urokinase-type plasminogen activator) acts on VLDLR [CellTalkDB, EMBRACE, Fantom5, STRING, iTALK; PMID 9405275]
TFPI (Tissue factor pathway inhibitor) activates VLDLR [CellTalkDB, EMBRACE, Fantom5, HPMR, Ramilowski2015, SIGNOR, Wang, connectomeDB2020, iTALK; PMID 11278667]
Signalling regulators without a cited paper, each inhibits VLDLR: IFNG, LRP8 [Wang]
PPARG (Peroxisome proliferator-activated receptor gamma) induces transcription of VLDLR [ExTRI, NTNU.Curated, ReMap, TRRUST, DoRothEA confidence A; PMID 19706614, 19861583, 23811271]
AR (Androgen receptor) regulates transcription of VLDLR [HTRIdb; PMID 20610535]
CEBPA (CCAAT/enhancer-binding protein alpha) induces transcription of VLDLR [PAZAR, TRRUST, DoRothEA confidence A; PMID 10064725]
GLI1 (Transcription activator GLI1) induces transcription of VLDLR [TFactS; PMID 19095649]
HIC1 (Hypermethylated in cancer 1 protein) represses transcription of VLDLR [HOCOMOCO, SIGNOR, TRRUST, DoRothEA confidence A; PMID 24076391]
NR3C1 (Glucocorticoid receptor) induces transcription of VLDLR [ExTRI, NTNU.Curated; PMID 11960750]
PPARA (Peroxisome proliferator-activated receptor alpha) induces transcription of VLDLR [ExTRI, NTNU.Curated; PMID 19706614]
hsa-miR-135a targets the mRNA of VLDLR [miRTarBase; PMID 24903309]
hsa-miR-423 targets the mRNA of VLDLR [miRTarBase; PMID 36352275]

Intercellular roles and location: adhesion, cell adhesion, cell surface, extracellular, intracellular, matrix adhesion, plasma membrane, plasma membrane transmembrane, receptor, transmembrane, transmembrane predicted